MNXR177410: RXN-9099.c

Reaction: 1,4-naphthoquinone (MNXM1363365) = juglone (MNXM3626)
Not balanced or not checked.
Compounds:
- 1,4-naphthoquinone (MNXM1363365; chebi:27418), C10H6O2, charge 0, SMILES O=C1C=CC(=O)C2=CC=CC=C12
- juglone (MNXM3626; chebi:15794), C10H6O3, charge 0, SMILES O=C1C=CC(=O)C2=C(O)C=CC=C12

The same reaction in each source database:
- ModelSEED rxn25369 (RXN-9099.c): 1,4-Naphthoquinone = Juglone
